Source: MetaCyc pathway diagram

Processes:
1. 2 H+ + 2 a reduced adrenodoxin + cholesterol + O2 => (22R)-hydroxycholesterol + H2O + 2 an oxidized adrenodoxin
   catalysed by: DWF4; CYP11A1 [membrane]
2. 2 a reduced adrenodoxin + 2 H+ + O2 + (22R)-hydroxycholesterol => 2 an oxidized adrenodoxin + H2O + (20R,22R)-dihydroxycholesterol
   catalysed by: CYP11A1 [membrane]
3. (20R,22R)-dihydroxycholesterol + O2 + 2 H+ + 2 a reduced adrenodoxin => pregnenolone + 2 an oxidized adrenodoxin + 4-methylpentanal + 2 H2O
   catalysed by: CYP11A1 [membrane]
4. O2 + pregnenolone + a reduced [NADPH-hemoprotein reductase] => an oxidized [NADPH-hemoprotein reductase] + 17-α-hydroxypregnenolone + H2O
   catalysed by: steroid 17-alpha-hydroxylase/17,20 lyase [membrane]
5. a reduced [NADPH-hemoprotein reductase] + O2 + 17-α-hydroxypregnenolone => H+ + an oxidized [NADPH-hemoprotein reductase] + H2O + acetate + 3-β-hydroxyandrost-5-en-17-one
   catalysed by: steroid 17-alpha-hydroxylase/17,20 lyase [membrane]
6. 3-β-hydroxyandrost-5-en-17-one + NAD+ => H+ + NADH + 5-androstene-3,17-dione
   catalysed by: HsdD (inhibited by trilostane); 3 β-hydroxysteroid dehydrogenase/ Δ 5-->4-isomerase type 1; 3 β-hydroxysteroid dehydrogenase/ Δ 5-->4-isomerase type 2
7. 5-androstene-3,17-dione => androst-4-ene-3,17-dione
   catalysed by: 3 β-hydroxysteroid dehydrogenase/ Δ 5-->4-isomerase type 2; HsdD; 3 β-hydroxysteroid dehydrogenase/ Δ 5-->4-isomerase type 1 [endoplasmic reticulum]
8. H+ + androst-4-ene-3,17-dione + NADPH => NADP+ + testosterone
   catalysed by: testosterone 17-beta-dehydrogenase 3; DD-3
9. a reduced [NADPH-hemoprotein reductase] + testosterone + O2 => H2O + 19-hydroxytestosterone + an oxidized [NADPH-hemoprotein reductase]
   catalysed by: CYPXIX [membrane]
10. a reduced [NADPH-hemoprotein reductase] + 19-hydroxytestosterone + O2 => an oxidized [NADPH-hemoprotein reductase] + 2 H2O + 19-oxo-testosterone
   catalysed by: CYPXIX [membrane]
11. 19-oxo-testosterone + a reduced [NADPH-hemoprotein reductase] + O2 => formate + H+ + an oxidized [NADPH-hemoprotein reductase] + H2O + 17β-estradiol
   catalysed by: CYPXIX [membrane]
12. NAD(P)+ + 17β-estradiol => H+ + estrone + NAD(P)H
   catalysed by: 11β-, 17β-hydroxysteroid dehydrogenase / 17β-ketosteroid reductase; 3-keto-steroid reductase [endoplasmic reticulum membrane]
13. androst-4-ene-3,17-dione + O2 + a reduced [NADPH-hemoprotein reductase] => 19-hydroxyandrostenedione + an oxidized [NADPH-hemoprotein reductase] + H2O
   catalysed by: CYPXIX [membrane]
14. 19-hydroxyandrostenedione + a reduced [NADPH-hemoprotein reductase] + O2 => 19-oxoandrostenedione + an oxidized [NADPH-hemoprotein reductase] + 2 H2O
   catalysed by: CYPXIX [membrane]
15. a reduced [NADPH-hemoprotein reductase] + O2 + 19-oxoandrostenedione => estrone + an oxidized [NADPH-hemoprotein reductase] + H+ + formate + H2O
   catalysed by: CYPXIX [membrane]
16. NAD+ + pregnenolone => H+ + NADH + pregn-5-ene-3,20-dione
   catalysed by: HsdD; 3 β-hydroxysteroid dehydrogenase/ Δ 5-->4-isomerase type 1; 3 β-hydroxysteroid dehydrogenase/ Δ 5-->4-isomerase type 2
17. pregn-5-ene-3,20-dione => progesterone
   catalysed by: 3 β-hydroxysteroid dehydrogenase/ Δ 5-->4-isomerase type 1; HsdD; 3 β-hydroxysteroid dehydrogenase/ Δ 5-->4-isomerase type 2
18. NADPH + O2 + H+ + progesterone => NADP+ + 11-deoxycorticosterone + H2O
   catalysed by: CYP21A2 [membrane]
19. 2 H+ + 11-deoxycorticosterone + 2 a reduced adrenodoxin + O2 => 2 an oxidized adrenodoxin + H2O + corticosterone
   catalysed by: steroid 11β-hydroxylase [membrane]; ALDOS [membrane]
20. O2 + 2 a reduced adrenodoxin + corticosterone + 2 H+ => 18-hydroxycorticosterone + 2 an oxidized adrenodoxin + H2O
   catalysed by: ALDOS [membrane]
21. O2 + 18-hydroxycorticosterone + 2 H+ + 2 a reduced adrenodoxin => 2 H2O + 2 an oxidized adrenodoxin + aldosterone
   catalysed by: ALDOS [membrane]
22. testosterone + H+ + NADPH => 17-β-hydroxy-5-α-androstan-3-one + NADP+
   catalysed by: S5AR [membrane]; 3-oxo-5-alpha-steroid 4-dehydrogenase 2 [membrane]
23. O2 + progesterone + a reduced [NADPH-hemoprotein reductase] => 17-α-hydroxyprogesterone + H2O + an oxidized [NADPH-hemoprotein reductase]
   catalysed by: steroid 17-alpha-hydroxylase/17,20 lyase [membrane]
24. NADPH + 17-α-hydroxyprogesterone + H+ + O2 => H2O + NADP+ + 11-desoxycortisol
   catalysed by: CYP21A2 [membrane]
25. 2 H+ + O2 + 11-desoxycortisol + 2 a reduced adrenodoxin => cortisol + 2 an oxidized adrenodoxin + H2O
   catalysed by: steroid 11β-hydroxylase [membrane]

This is the pathway superpathway of steroid hormone biosynthesis

Identifier: PWY-7305
